Relations of Homo sapiens (1R,2R)-cyclohexa-3,5-diene-1,2-diol in HumanCyc, through Pathway Commons
Pathway Commons derived these pairs by rule from the database's reactions. Any PMIDs belong to those reactions, and may not test the pair.

(1R,2R)-cyclohexa-3,5-diene-1,2-diol is used to produce catechol.